7-carboxy-4-methyl-3,5-dioxoheptanoyl-CoA (cpd35666) in ModelSEED biochemistry

formula C30H41N7O21P3S, charge -5, mass 960.669; SMILES CC(C(=O)CCC(=O)[O-])C(=O)CC(=O)SCCNC(=O)CCNC(=O)[C@H](O)C(C)(C)COP(=O)([O-])OP(=O)([O-])OC[C@H]1O[C@@H](n2cnc3c(N)ncnc32)[C@H](O)[C@@H]1OP(=O)([O-])[O-]; InChIKey USDDTDFKJMYKJP-JAUFDTQDSA-I

MetaCyc CPD-21419

Formed in:
- NAD + (3R)-7-carboxy-3-hydroxy-4-methyl-5-oxoheptanoyl-CoA <=> NADH + H+ + 7-carboxy-4-methyl-3,5-dioxoheptanoyl-CoA (rxn42676)
- Acetyl-CoA + 5-carboxy-2-methyl-3-oxopentanoyl-CoA <=> CoA + 7-carboxy-4-methyl-3,5-dioxoheptanoyl-CoA (rxn45581)